# Disinomenine
KEGG compound C16954
Also called: Bisinomenine

Properties:
Formula: C38H44N2O8
Exact mass: 656.3098
Mol weight: 656.76

Cross-references:
PubChem: 96023441
KNApSAcK: C00025858
NIKKAJI: J156.542G
